N-Acyl-D-mannosamine 6-phosphate (cpd11727) in ModelSEED biochemistry

formula C7H11NO9PR, charge -2, mass 286.0; SMILES *C(=O)N[C@@H]1C(O)O[C@H](COP(=O)([O-])[O-])[C@@H](O)[C@@H]1O

KEGG C00686

Formed in:
- ATP + N-Acyl-D-mannosamine <=> ADP + H+ + N-Acyl-D-mannosamine 6-phosphate (rxn06206, EC 2.7.1.60)
- Phosphate + N-Acylneuraminate 9-phosphate <=> H2O + Phosphoenolpyruvate + N-Acyl-D-mannosamine 6-phosphate (rxn06239, EC 2.5.1.57)
Consumed in:
- N-Acyl-D-mannosamine 6-phosphate <=> N-Acyl-D-glucosamine 6-phosphate (rxn06240, EC 5.1.3.9)